MNXR164830: reaction in the MetaNetX namespace

Reaction: S-adenosyl-L-homocysteine + 3-methylacetyl-(5R,7R,8R)-5,7,8-trihydroxynon-2-enoyl-[BryA polyketide synthase] = S-adenosyl-L-methionine + 3-acetyl-(5R,7R,8R)-5,7,8-trihydroxynon-2-enoyl-[BryA polyketide synthase]
Mass and charge balanced.
Compounds:
- S-adenosyl-L-homocysteine (MNXM1102167; chebi:57856), C14H20N6O5S, charge 0, SMILES NC1=NC=NC2=C1N=CN2[C@@H]1O[C@H](CSCC[C@H]([NH3+])C(=O)[O-])[C@@H](O)[C@H]1O
- 3-methylacetyl-(5R,7R,8R)-5,7,8-trihydroxynon-2-enoyl-[BryA polyketide synthase] (MNXM743754; metacycM:3-MAc-Tri-OH-Nonenoyl-BryA-PKS), C26H43N3O14PS*2, charge -1, SMILES [*]N[C@@H](COP(=O)([O-])OCC(C)(C)[C@@H](O)C(=O)NCCC(=O)NCCSC(=O)/C=C(\CC(=O)OC)C[C@H](O)C[C@@H](O)[C@@H](C)O)C([*])=O
- S-adenosyl-L-methionine (MNXM1363767; chebi:59789), C15H23N6O5S, charge 1, SMILES C[S+](CC[C@H]([NH3+])C(=O)[O-])C[C@H]1O[C@@H](N2C=NC3=C2N=CN=C3N)[C@H](O)[C@@H]1O
- 3-acetyl-(5R,7R,8R)-5,7,8-trihydroxynon-2-enoyl-[BryA polyketide synthase] (MNXM743750; metacycM:3-Ac-Tri-OH-Nonenoyl-BryA-PKS), C25H40N3O14PS*2, charge -2, SMILES [*]N[C@@H](COP(=O)([O-])OCC(C)(C)[C@@H](O)C(=O)NCCC(=O)NCCSC(=O)/C=C(\CC(=O)[O-])C[C@H](O)C[C@@H](O)[C@@H](C)O)C([*])=O
EC numbers: 2.1.1

The same reaction in each source database:
- MetaCyc RXN-20466: S-adenosyl-L-methionine + 3-acetyl-(5R,7R,8R)-5,7,8-trihydroxynon-2-enoyl-[BryA polyketide synthase] => S-adenosyl-L-homocysteine + 3-methylacetyl-(5R,7R,8R)-5,7,8-trihydroxynon-2-enoyl-[BryA polyketide synthase]
